2,4,5,2',5'-pentachlorobiphenyl (part 5 of 17)
Mus musculus, Comparative Toxicogenomics Database, MeSH C009828

- [2,4,4'-trichlorobiphenyl co-treated with 2,5,2',5'-tetrachlorobiphenyl co-treated with 2,4,5,2',5'-pentachlorobiphenyl co-treated with 2,2',3',4,4',5-hexachlorobiphenyl co-treated with 2,4,5,2',4',5'-hexachlorobiphenyl co-treated with PCB 180] results in decreased expression of DIRAS2 mRNA (PMID 25510870)
- [2,4,4'-trichlorobiphenyl co-treated with 2,5,2',5'-tetrachlorobiphenyl co-treated with 2,4,5,2',5'-pentachlorobiphenyl co-treated with 2,2',3',4,4',5-hexachlorobiphenyl co-treated with 2,4,5,2',4',5'-hexachlorobiphenyl co-treated with PCB 180] results in increased expression of DISC1 mRNA (PMID 25510870)
- [2,4,4'-trichlorobiphenyl co-treated with 2,5,2',5'-tetrachlorobiphenyl co-treated with 2,4,5,2',5'-pentachlorobiphenyl co-treated with 2,2',3',4,4',5-hexachlorobiphenyl co-treated with 2,4,5,2',4',5'-hexachlorobiphenyl co-treated with PCB 180] results in decreased expression of DISP2 mRNA (PMID 25510870)
- [2,4,4'-trichlorobiphenyl co-treated with 2,5,2',5'-tetrachlorobiphenyl co-treated with 2,4,5,2',5'-pentachlorobiphenyl co-treated with 2,2',3',4,4',5-hexachlorobiphenyl co-treated with 2,4,5,2',4',5'-hexachlorobiphenyl co-treated with PCB 180] results in decreased expression of DKK4 mRNA (PMID 25510870)
- [2,4,4'-trichlorobiphenyl co-treated with 2,5,2',5'-tetrachlorobiphenyl co-treated with 2,4,5,2',5'-pentachlorobiphenyl co-treated with 2,2',3',4,4',5-hexachlorobiphenyl co-treated with 2,4,5,2',4',5'-hexachlorobiphenyl co-treated with PCB 180] results in increased expression of DLEU2 mRNA (PMID 25510870)
- [2,4,4'-trichlorobiphenyl co-treated with 2,5,2',5'-tetrachlorobiphenyl co-treated with 2,4,5,2',5'-pentachlorobiphenyl co-treated with 2,2',3',4,4',5-hexachlorobiphenyl co-treated with 2,4,5,2',4',5'-hexachlorobiphenyl co-treated with PCB 180] results in decreased expression of DLEU7 mRNA (PMID 25510870)
- [2,4,4'-trichlorobiphenyl co-treated with 2,5,2',5'-tetrachlorobiphenyl co-treated with 2,4,5,2',5'-pentachlorobiphenyl co-treated with 2,2',3',4,4',5-hexachlorobiphenyl co-treated with 2,4,5,2',4',5'-hexachlorobiphenyl co-treated with PCB 180] results in decreased expression of DLG2 mRNA (PMID 25510870)
- [2,4,4'-trichlorobiphenyl co-treated with 2,5,2',5'-tetrachlorobiphenyl co-treated with 2,4,5,2',5'-pentachlorobiphenyl co-treated with 2,2',3',4,4',5-hexachlorobiphenyl co-treated with 2,4,5,2',4',5'-hexachlorobiphenyl co-treated with PCB 180] results in increased expression of DLGAP5 mRNA (PMID 25510870)
- [2,4,4'-trichlorobiphenyl co-treated with 2,5,2',5'-tetrachlorobiphenyl co-treated with 2,4,5,2',5'-pentachlorobiphenyl co-treated with 2,2',3',4,4',5-hexachlorobiphenyl co-treated with 2,4,5,2',4',5'-hexachlorobiphenyl co-treated with PCB 180] results in decreased expression of DMD mRNA (PMID 25510870)
- [2,4,4'-trichlorobiphenyl co-treated with 2,5,2',5'-tetrachlorobiphenyl co-treated with 2,4,5,2',5'-pentachlorobiphenyl co-treated with 2,2',3',4,4',5-hexachlorobiphenyl co-treated with 2,4,5,2',4',5'-hexachlorobiphenyl co-treated with PCB 180] results in decreased expression of DMRTC1B mRNA (PMID 25510870)
- [2,4,4'-trichlorobiphenyl co-treated with 2,5,2',5'-tetrachlorobiphenyl co-treated with 2,4,5,2',5'-pentachlorobiphenyl co-treated with 2,2',3',4,4',5-hexachlorobiphenyl co-treated with 2,4,5,2',4',5'-hexachlorobiphenyl co-treated with PCB 180] results in decreased expression of DNAH8 mRNA (PMID 25510870)
- [2,4,4'-trichlorobiphenyl co-treated with 2,5,2',5'-tetrachlorobiphenyl co-treated with 2,4,5,2',5'-pentachlorobiphenyl co-treated with 2,2',3',4,4',5-hexachlorobiphenyl co-treated with 2,4,5,2',4',5'-hexachlorobiphenyl co-treated with PCB 180] results in decreased expression of DNAJC27 mRNA (PMID 25510870)
- [2,4,4'-trichlorobiphenyl co-treated with 2,5,2',5'-tetrachlorobiphenyl co-treated with 2,4,5,2',5'-pentachlorobiphenyl co-treated with 2,2',3',4,4',5-hexachlorobiphenyl co-treated with 2,4,5,2',4',5'-hexachlorobiphenyl co-treated with PCB 180] results in decreased expression of DNAJC6 mRNA (PMID 25510870)
- [2,4,4'-trichlorobiphenyl co-treated with 2,5,2',5'-tetrachlorobiphenyl co-treated with 2,4,5,2',5'-pentachlorobiphenyl co-treated with 2,2',3',4,4',5-hexachlorobiphenyl co-treated with 2,4,5,2',4',5'-hexachlorobiphenyl co-treated with PCB 180] results in decreased expression of DNASE2B mRNA (PMID 25510870)
- [2,4,4'-trichlorobiphenyl co-treated with 2,5,2',5'-tetrachlorobiphenyl co-treated with 2,4,5,2',5'-pentachlorobiphenyl co-treated with 2,2',3',4,4',5-hexachlorobiphenyl co-treated with 2,4,5,2',4',5'-hexachlorobiphenyl co-treated with PCB 180] results in increased expression of DNMT3B mRNA (PMID 25510870)
- [2,4,4'-trichlorobiphenyl co-treated with 2,5,2',5'-tetrachlorobiphenyl co-treated with 2,4,5,2',5'-pentachlorobiphenyl co-treated with 2,2',3',4,4',5-hexachlorobiphenyl co-treated with 2,4,5,2',4',5'-hexachlorobiphenyl co-treated with PCB 180] results in decreased expression of DNMT3L mRNA (PMID 25510870)
- [2,4,4'-trichlorobiphenyl co-treated with 2,5,2',5'-tetrachlorobiphenyl co-treated with 2,4,5,2',5'-pentachlorobiphenyl co-treated with 2,2',3',4,4',5-hexachlorobiphenyl co-treated with 2,4,5,2',4',5'-hexachlorobiphenyl co-treated with PCB 180] results in increased expression of DOCK11 mRNA (PMID 25510870)
- [2,4,4'-trichlorobiphenyl co-treated with 2,5,2',5'-tetrachlorobiphenyl co-treated with 2,4,5,2',5'-pentachlorobiphenyl co-treated with 2,2',3',4,4',5-hexachlorobiphenyl co-treated with 2,4,5,2',4',5'-hexachlorobiphenyl co-treated with PCB 180] results in increased expression of DOCK7 mRNA (PMID 25510870)
- [2,4,4'-trichlorobiphenyl co-treated with 2,5,2',5'-tetrachlorobiphenyl co-treated with 2,4,5,2',5'-pentachlorobiphenyl co-treated with 2,2',3',4,4',5-hexachlorobiphenyl co-treated with 2,4,5,2',4',5'-hexachlorobiphenyl co-treated with PCB 180] results in decreased expression of DOK3 mRNA (PMID 25510870)
- [2,4,4'-trichlorobiphenyl co-treated with 2,5,2',5'-tetrachlorobiphenyl co-treated with 2,4,5,2',5'-pentachlorobiphenyl co-treated with 2,2',3',4,4',5-hexachlorobiphenyl co-treated with 2,4,5,2',4',5'-hexachlorobiphenyl co-treated with PCB 180] results in decreased expression of DOK6 mRNA (PMID 25510870)
- [2,4,4'-trichlorobiphenyl co-treated with 2,5,2',5'-tetrachlorobiphenyl co-treated with 2,4,5,2',5'-pentachlorobiphenyl co-treated with 2,2',3',4,4',5-hexachlorobiphenyl co-treated with 2,4,5,2',4',5'-hexachlorobiphenyl co-treated with PCB 180] results in increased expression of DPH5 mRNA (PMID 25510870)
- [2,4,4'-trichlorobiphenyl co-treated with 2,5,2',5'-tetrachlorobiphenyl co-treated with 2,4,5,2',5'-pentachlorobiphenyl co-treated with 2,2',3',4,4',5-hexachlorobiphenyl co-treated with 2,4,5,2',4',5'-hexachlorobiphenyl co-treated with PCB 180] results in decreased expression of DPP10 mRNA (PMID 25510870)
- [2,4,4'-trichlorobiphenyl co-treated with 2,5,2',5'-tetrachlorobiphenyl co-treated with 2,4,5,2',5'-pentachlorobiphenyl co-treated with 2,2',3',4,4',5-hexachlorobiphenyl co-treated with 2,4,5,2',4',5'-hexachlorobiphenyl co-treated with PCB 180] results in decreased expression of DPPA1 mRNA (PMID 25510870)
- [2,4,4'-trichlorobiphenyl co-treated with 2,5,2',5'-tetrachlorobiphenyl co-treated with 2,4,5,2',5'-pentachlorobiphenyl co-treated with 2,2',3',4,4',5-hexachlorobiphenyl co-treated with 2,4,5,2',4',5'-hexachlorobiphenyl co-treated with PCB 180] results in increased expression of DRAXIN mRNA (PMID 25510870)
- [2,4,4'-trichlorobiphenyl co-treated with 2,5,2',5'-tetrachlorobiphenyl co-treated with 2,4,5,2',5'-pentachlorobiphenyl co-treated with 2,2',3',4,4',5-hexachlorobiphenyl co-treated with 2,4,5,2',4',5'-hexachlorobiphenyl co-treated with PCB 180] results in decreased expression of DRC3 mRNA (PMID 25510870)
- [2,4,4'-trichlorobiphenyl co-treated with 2,5,2',5'-tetrachlorobiphenyl co-treated with 2,4,5,2',5'-pentachlorobiphenyl co-treated with 2,2',3',4,4',5-hexachlorobiphenyl co-treated with 2,4,5,2',4',5'-hexachlorobiphenyl co-treated with PCB 180] results in increased expression of DSCAML1 mRNA (PMID 25510870)
- [2,4,4'-trichlorobiphenyl co-treated with 2,5,2',5'-tetrachlorobiphenyl co-treated with 2,4,5,2',5'-pentachlorobiphenyl co-treated with 2,2',3',4,4',5-hexachlorobiphenyl co-treated with 2,4,5,2',4',5'-hexachlorobiphenyl co-treated with PCB 180] results in increased expression of DSCC1 mRNA (PMID 25510870)
- [2,4,4'-trichlorobiphenyl co-treated with 2,5,2',5'-tetrachlorobiphenyl co-treated with 2,4,5,2',5'-pentachlorobiphenyl co-treated with 2,2',3',4,4',5-hexachlorobiphenyl co-treated with 2,4,5,2',4',5'-hexachlorobiphenyl co-treated with PCB 180] results in decreased expression of DTNA mRNA (PMID 25510870)
- [2,4,4'-trichlorobiphenyl co-treated with 2,5,2',5'-tetrachlorobiphenyl co-treated with 2,4,5,2',5'-pentachlorobiphenyl co-treated with 2,2',3',4,4',5-hexachlorobiphenyl co-treated with 2,4,5,2',4',5'-hexachlorobiphenyl co-treated with PCB 180] results in decreased expression of DTNB mRNA (PMID 25510870)
- [2,4,4'-trichlorobiphenyl co-treated with 2,5,2',5'-tetrachlorobiphenyl co-treated with 2,4,5,2',5'-pentachlorobiphenyl co-treated with 2,2',3',4,4',5-hexachlorobiphenyl co-treated with 2,4,5,2',4',5'-hexachlorobiphenyl co-treated with PCB 180] results in increased expression of DUSP14 mRNA (PMID 25510870)
- [2,4,4'-trichlorobiphenyl co-treated with 2,5,2',5'-tetrachlorobiphenyl co-treated with 2,4,5,2',5'-pentachlorobiphenyl co-treated with 2,2',3',4,4',5-hexachlorobiphenyl co-treated with 2,4,5,2',4',5'-hexachlorobiphenyl co-treated with PCB 180] results in decreased expression of DUSP19 mRNA (PMID 25510870)
- [2,4,4'-trichlorobiphenyl co-treated with 2,5,2',5'-tetrachlorobiphenyl co-treated with 2,4,5,2',5'-pentachlorobiphenyl co-treated with 2,2',3',4,4',5-hexachlorobiphenyl co-treated with 2,4,5,2',4',5'-hexachlorobiphenyl co-treated with PCB 180] results in decreased expression of DVL3 mRNA (PMID 25510870)
- [2,4,4'-trichlorobiphenyl co-treated with 2,5,2',5'-tetrachlorobiphenyl co-treated with 2,4,5,2',5'-pentachlorobiphenyl co-treated with 2,2',3',4,4',5-hexachlorobiphenyl co-treated with 2,4,5,2',4',5'-hexachlorobiphenyl co-treated with PCB 180] results in increased expression of DXERTD223E mRNA (PMID 25510870)
- [2,4,4'-trichlorobiphenyl co-treated with 2,5,2',5'-tetrachlorobiphenyl co-treated with 2,4,5,2',5'-pentachlorobiphenyl co-treated with 2,2',3',4,4',5-hexachlorobiphenyl co-treated with 2,4,5,2',4',5'-hexachlorobiphenyl co-treated with PCB 180] results in decreased expression of DYNLT1C mRNA (PMID 25510870)
- [2,4,4'-trichlorobiphenyl co-treated with 2,5,2',5'-tetrachlorobiphenyl co-treated with 2,4,5,2',5'-pentachlorobiphenyl co-treated with 2,2',3',4,4',5-hexachlorobiphenyl co-treated with 2,4,5,2',4',5'-hexachlorobiphenyl co-treated with PCB 180] results in increased expression of DYRK2 mRNA (PMID 25510870)
- [2,4,4'-trichlorobiphenyl co-treated with 2,5,2',5'-tetrachlorobiphenyl co-treated with 2,4,5,2',5'-pentachlorobiphenyl co-treated with 2,2',3',4,4',5-hexachlorobiphenyl co-treated with 2,4,5,2',4',5'-hexachlorobiphenyl co-treated with PCB 180] results in increased expression of E2F2 mRNA (PMID 25510870)
- [2,4,4'-trichlorobiphenyl co-treated with 2,5,2',5'-tetrachlorobiphenyl co-treated with 2,4,5,2',5'-pentachlorobiphenyl co-treated with 2,2',3',4,4',5-hexachlorobiphenyl co-treated with 2,4,5,2',4',5'-hexachlorobiphenyl co-treated with PCB 180] results in increased expression of E2F7 mRNA (PMID 25510870)
- [2,4,4'-trichlorobiphenyl co-treated with 2,5,2',5'-tetrachlorobiphenyl co-treated with 2,4,5,2',5'-pentachlorobiphenyl co-treated with 2,2',3',4,4',5-hexachlorobiphenyl co-treated with 2,4,5,2',4',5'-hexachlorobiphenyl co-treated with PCB 180] results in increased expression of E2F8 mRNA (PMID 25510870)
- [2,4,4'-trichlorobiphenyl co-treated with 2,5,2',5'-tetrachlorobiphenyl co-treated with 2,4,5,2',5'-pentachlorobiphenyl co-treated with 2,2',3',4,4',5-hexachlorobiphenyl co-treated with 2,4,5,2',4',5'-hexachlorobiphenyl co-treated with PCB 180] results in increased expression of EBF1 mRNA (PMID 25510870)
- [2,4,4'-trichlorobiphenyl co-treated with 2,5,2',5'-tetrachlorobiphenyl co-treated with 2,4,5,2',5'-pentachlorobiphenyl co-treated with 2,2',3',4,4',5-hexachlorobiphenyl co-treated with 2,4,5,2',4',5'-hexachlorobiphenyl co-treated with PCB 180] results in increased expression of EBF2 mRNA (PMID 25510870)
- [2,4,4'-trichlorobiphenyl co-treated with 2,5,2',5'-tetrachlorobiphenyl co-treated with 2,4,5,2',5'-pentachlorobiphenyl co-treated with 2,2',3',4,4',5-hexachlorobiphenyl co-treated with 2,4,5,2',4',5'-hexachlorobiphenyl co-treated with PCB 180] results in increased expression of EBF3 mRNA (PMID 25510870)
- [2,4,4'-trichlorobiphenyl co-treated with 2,5,2',5'-tetrachlorobiphenyl co-treated with 2,4,5,2',5'-pentachlorobiphenyl co-treated with 2,2',3',4,4',5-hexachlorobiphenyl co-treated with 2,4,5,2',4',5'-hexachlorobiphenyl co-treated with PCB 180] results in increased expression of ECT2 mRNA (PMID 25510870)
- [2,4,4'-trichlorobiphenyl co-treated with 2,5,2',5'-tetrachlorobiphenyl co-treated with 2,4,5,2',5'-pentachlorobiphenyl co-treated with 2,2',3',4,4',5-hexachlorobiphenyl co-treated with 2,4,5,2',4',5'-hexachlorobiphenyl co-treated with PCB 180] results in decreased expression of EEF2K mRNA (PMID 25510870)
- [2,4,4'-trichlorobiphenyl co-treated with 2,5,2',5'-tetrachlorobiphenyl co-treated with 2,4,5,2',5'-pentachlorobiphenyl co-treated with 2,2',3',4,4',5-hexachlorobiphenyl co-treated with 2,4,5,2',4',5'-hexachlorobiphenyl co-treated with PCB 180] results in increased expression of EFCAB11 mRNA (PMID 25510870)
- [2,4,4'-trichlorobiphenyl co-treated with 2,5,2',5'-tetrachlorobiphenyl co-treated with 2,4,5,2',5'-pentachlorobiphenyl co-treated with 2,2',3',4,4',5-hexachlorobiphenyl co-treated with 2,4,5,2',4',5'-hexachlorobiphenyl co-treated with PCB 180] results in decreased expression of EFNA3 mRNA (PMID 25510870)
- [2,4,4'-trichlorobiphenyl co-treated with 2,5,2',5'-tetrachlorobiphenyl co-treated with 2,4,5,2',5'-pentachlorobiphenyl co-treated with 2,2',3',4,4',5-hexachlorobiphenyl co-treated with 2,4,5,2',4',5'-hexachlorobiphenyl co-treated with PCB 180] results in increased expression of EGF mRNA (PMID 25510870)
- [2,4,4'-trichlorobiphenyl co-treated with 2,5,2',5'-tetrachlorobiphenyl co-treated with 2,4,5,2',5'-pentachlorobiphenyl co-treated with 2,2',3',4,4',5-hexachlorobiphenyl co-treated with 2,4,5,2',4',5'-hexachlorobiphenyl co-treated with PCB 180] results in increased expression of EIF4EBP3 mRNA (PMID 25510870)
- [2,4,4'-trichlorobiphenyl co-treated with 2,5,2',5'-tetrachlorobiphenyl co-treated with 2,4,5,2',5'-pentachlorobiphenyl co-treated with 2,2',3',4,4',5-hexachlorobiphenyl co-treated with 2,4,5,2',4',5'-hexachlorobiphenyl co-treated with PCB 180] results in increased expression of ELAVL2 mRNA (PMID 25510870)
- [2,4,4'-trichlorobiphenyl co-treated with 2,5,2',5'-tetrachlorobiphenyl co-treated with 2,4,5,2',5'-pentachlorobiphenyl co-treated with 2,2',3',4,4',5-hexachlorobiphenyl co-treated with 2,4,5,2',4',5'-hexachlorobiphenyl co-treated with PCB 180] results in decreased expression of ELF4 mRNA (PMID 25510870)
- [2,4,4'-trichlorobiphenyl co-treated with 2,5,2',5'-tetrachlorobiphenyl co-treated with 2,4,5,2',5'-pentachlorobiphenyl co-treated with 2,2',3',4,4',5-hexachlorobiphenyl co-treated with 2,4,5,2',4',5'-hexachlorobiphenyl co-treated with PCB 180] results in decreased expression of ELK4 mRNA (PMID 25510870)
- [2,4,4'-trichlorobiphenyl co-treated with 2,5,2',5'-tetrachlorobiphenyl co-treated with 2,4,5,2',5'-pentachlorobiphenyl co-treated with 2,2',3',4,4',5-hexachlorobiphenyl co-treated with 2,4,5,2',4',5'-hexachlorobiphenyl co-treated with PCB 180] results in increased expression of ELL3 mRNA (PMID 25510870)
- [2,4,4'-trichlorobiphenyl co-treated with 2,5,2',5'-tetrachlorobiphenyl co-treated with 2,4,5,2',5'-pentachlorobiphenyl co-treated with 2,2',3',4,4',5-hexachlorobiphenyl co-treated with 2,4,5,2',4',5'-hexachlorobiphenyl co-treated with PCB 180] results in decreased expression of ELMO3 mRNA (PMID 25510870)
- [2,4,4'-trichlorobiphenyl co-treated with 2,5,2',5'-tetrachlorobiphenyl co-treated with 2,4,5,2',5'-pentachlorobiphenyl co-treated with 2,2',3',4,4',5-hexachlorobiphenyl co-treated with 2,4,5,2',4',5'-hexachlorobiphenyl co-treated with PCB 180] results in increased expression of ENC1 mRNA (PMID 25510870)
- [2,4,4'-trichlorobiphenyl co-treated with 2,5,2',5'-tetrachlorobiphenyl co-treated with 2,4,5,2',5'-pentachlorobiphenyl co-treated with 2,2',3',4,4',5-hexachlorobiphenyl co-treated with 2,4,5,2',4',5'-hexachlorobiphenyl co-treated with PCB 180] results in decreased expression of ENO2 mRNA (PMID 25510870)
- [2,4,4'-trichlorobiphenyl co-treated with 2,5,2',5'-tetrachlorobiphenyl co-treated with 2,4,5,2',5'-pentachlorobiphenyl co-treated with 2,2',3',4,4',5-hexachlorobiphenyl co-treated with 2,4,5,2',4',5'-hexachlorobiphenyl co-treated with PCB 180] results in decreased expression of ENPP2 mRNA (PMID 25510870)
- [2,4,4'-trichlorobiphenyl co-treated with 2,5,2',5'-tetrachlorobiphenyl co-treated with 2,4,5,2',5'-pentachlorobiphenyl co-treated with 2,2',3',4,4',5-hexachlorobiphenyl co-treated with 2,4,5,2',4',5'-hexachlorobiphenyl co-treated with PCB 180] results in decreased expression of ENTPD4 mRNA (PMID 25510870)
- [2,4,4'-trichlorobiphenyl co-treated with 2,5,2',5'-tetrachlorobiphenyl co-treated with 2,4,5,2',5'-pentachlorobiphenyl co-treated with 2,2',3',4,4',5-hexachlorobiphenyl co-treated with 2,4,5,2',4',5'-hexachlorobiphenyl co-treated with PCB 180] results in increased expression of EOMES mRNA (PMID 25510870)
- [2,4,4'-trichlorobiphenyl co-treated with 2,5,2',5'-tetrachlorobiphenyl co-treated with 2,4,5,2',5'-pentachlorobiphenyl co-treated with 2,2',3',4,4',5-hexachlorobiphenyl co-treated with 2,4,5,2',4',5'-hexachlorobiphenyl co-treated with PCB 180] results in increased expression of EP400 mRNA (PMID 25510870)
- [2,4,4'-trichlorobiphenyl co-treated with 2,5,2',5'-tetrachlorobiphenyl co-treated with 2,4,5,2',5'-pentachlorobiphenyl co-treated with 2,2',3',4,4',5-hexachlorobiphenyl co-treated with 2,4,5,2',4',5'-hexachlorobiphenyl co-treated with PCB 180] results in decreased expression of EPB41L5 mRNA (PMID 25510870)
- [2,4,4'-trichlorobiphenyl co-treated with 2,5,2',5'-tetrachlorobiphenyl co-treated with 2,4,5,2',5'-pentachlorobiphenyl co-treated with 2,2',3',4,4',5-hexachlorobiphenyl co-treated with 2,4,5,2',4',5'-hexachlorobiphenyl co-treated with PCB 180] results in decreased expression of EPHA5 mRNA (PMID 25510870)
- [2,4,4'-trichlorobiphenyl co-treated with 2,5,2',5'-tetrachlorobiphenyl co-treated with 2,4,5,2',5'-pentachlorobiphenyl co-treated with 2,2',3',4,4',5-hexachlorobiphenyl co-treated with 2,4,5,2',4',5'-hexachlorobiphenyl co-treated with PCB 180] results in decreased expression of EPPIN mRNA (PMID 25510870)
- [2,4,4'-trichlorobiphenyl co-treated with 2,5,2',5'-tetrachlorobiphenyl co-treated with 2,4,5,2',5'-pentachlorobiphenyl co-treated with 2,2',3',4,4',5-hexachlorobiphenyl co-treated with 2,4,5,2',4',5'-hexachlorobiphenyl co-treated with PCB 180] results in decreased expression of EPS8L2 mRNA (PMID 25510870)
- [2,4,4'-trichlorobiphenyl co-treated with 2,5,2',5'-tetrachlorobiphenyl co-treated with 2,4,5,2',5'-pentachlorobiphenyl co-treated with 2,2',3',4,4',5-hexachlorobiphenyl co-treated with 2,4,5,2',4',5'-hexachlorobiphenyl co-treated with PCB 180] results in increased expression of ERCC6L mRNA (PMID 25510870)
- [2,4,4'-trichlorobiphenyl co-treated with 2,5,2',5'-tetrachlorobiphenyl co-treated with 2,4,5,2',5'-pentachlorobiphenyl co-treated with 2,2',3',4,4',5-hexachlorobiphenyl co-treated with 2,4,5,2',4',5'-hexachlorobiphenyl co-treated with PCB 180] results in increased expression of ERI1 mRNA (PMID 25510870)
- [2,4,4'-trichlorobiphenyl co-treated with 2,5,2',5'-tetrachlorobiphenyl co-treated with 2,4,5,2',5'-pentachlorobiphenyl co-treated with 2,2',3',4,4',5-hexachlorobiphenyl co-treated with 2,4,5,2',4',5'-hexachlorobiphenyl co-treated with PCB 180] results in decreased expression of ERI2 mRNA (PMID 25510870)
- [2,4,4'-trichlorobiphenyl co-treated with 2,5,2',5'-tetrachlorobiphenyl co-treated with 2,4,5,2',5'-pentachlorobiphenyl co-treated with 2,2',3',4,4',5-hexachlorobiphenyl co-treated with 2,4,5,2',4',5'-hexachlorobiphenyl co-treated with PCB 180] results in decreased expression of ESCO1 mRNA (PMID 25510870)
- [2,4,4'-trichlorobiphenyl co-treated with 2,5,2',5'-tetrachlorobiphenyl co-treated with 2,4,5,2',5'-pentachlorobiphenyl co-treated with 2,2',3',4,4',5-hexachlorobiphenyl co-treated with 2,4,5,2',4',5'-hexachlorobiphenyl co-treated with PCB 180] results in increased expression of ESCO2 mRNA (PMID 25510870)
- [2,4,4'-trichlorobiphenyl co-treated with 2,5,2',5'-tetrachlorobiphenyl co-treated with 2,4,5,2',5'-pentachlorobiphenyl co-treated with 2,2',3',4,4',5-hexachlorobiphenyl co-treated with 2,4,5,2',4',5'-hexachlorobiphenyl co-treated with PCB 180] results in increased expression of ESPL1 mRNA (PMID 25510870)
- [2,4,4'-trichlorobiphenyl co-treated with 2,5,2',5'-tetrachlorobiphenyl co-treated with 2,4,5,2',5'-pentachlorobiphenyl co-treated with 2,2',3',4,4',5-hexachlorobiphenyl co-treated with 2,4,5,2',4',5'-hexachlorobiphenyl co-treated with PCB 180] results in decreased expression of ESRRB mRNA (PMID 25510870)
- [2,4,4'-trichlorobiphenyl co-treated with 2,5,2',5'-tetrachlorobiphenyl co-treated with 2,4,5,2',5'-pentachlorobiphenyl co-treated with 2,2',3',4,4',5-hexachlorobiphenyl co-treated with 2,4,5,2',4',5'-hexachlorobiphenyl co-treated with PCB 180] results in decreased expression of ESYT3 mRNA (PMID 25510870)
- [2,4,4'-trichlorobiphenyl co-treated with 2,5,2',5'-tetrachlorobiphenyl co-treated with 2,4,5,2',5'-pentachlorobiphenyl co-treated with 2,2',3',4,4',5-hexachlorobiphenyl co-treated with 2,4,5,2',4',5'-hexachlorobiphenyl co-treated with PCB 180] results in decreased expression of ETNPPL mRNA (PMID 25510870)
- [2,4,4'-trichlorobiphenyl co-treated with 2,5,2',5'-tetrachlorobiphenyl co-treated with 2,4,5,2',5'-pentachlorobiphenyl co-treated with 2,2',3',4,4',5-hexachlorobiphenyl co-treated with 2,4,5,2',4',5'-hexachlorobiphenyl co-treated with PCB 180] results in decreased expression of ETV1 mRNA (PMID 25510870)
- [2,4,4'-trichlorobiphenyl co-treated with 2,5,2',5'-tetrachlorobiphenyl co-treated with 2,4,5,2',5'-pentachlorobiphenyl co-treated with 2,2',3',4,4',5-hexachlorobiphenyl co-treated with 2,4,5,2',4',5'-hexachlorobiphenyl co-treated with PCB 180] results in increased expression of EXO1 mRNA (PMID 25510870)
- [2,4,4'-trichlorobiphenyl co-treated with 2,5,2',5'-tetrachlorobiphenyl co-treated with 2,4,5,2',5'-pentachlorobiphenyl co-treated with 2,2',3',4,4',5-hexachlorobiphenyl co-treated with 2,4,5,2',4',5'-hexachlorobiphenyl co-treated with PCB 180] results in increased expression of EZH2 mRNA (PMID 25510870)
- [2,4,4'-trichlorobiphenyl co-treated with 2,5,2',5'-tetrachlorobiphenyl co-treated with 2,4,5,2',5'-pentachlorobiphenyl co-treated with 2,2',3',4,4',5-hexachlorobiphenyl co-treated with 2,4,5,2',4',5'-hexachlorobiphenyl co-treated with PCB 180] results in increased expression of F2R mRNA (PMID 25510870)
- [2,4,4'-trichlorobiphenyl co-treated with 2,5,2',5'-tetrachlorobiphenyl co-treated with 2,4,5,2',5'-pentachlorobiphenyl co-treated with 2,2',3',4,4',5-hexachlorobiphenyl co-treated with 2,4,5,2',4',5'-hexachlorobiphenyl co-treated with PCB 180] results in decreased expression of FABP9 mRNA (PMID 25510870)
- [2,4,4'-trichlorobiphenyl co-treated with 2,5,2',5'-tetrachlorobiphenyl co-treated with 2,4,5,2',5'-pentachlorobiphenyl co-treated with 2,2',3',4,4',5-hexachlorobiphenyl co-treated with 2,4,5,2',4',5'-hexachlorobiphenyl co-treated with PCB 180] results in decreased expression of FAIM2 mRNA (PMID 25510870)
- [2,4,4'-trichlorobiphenyl co-treated with 2,5,2',5'-tetrachlorobiphenyl co-treated with 2,4,5,2',5'-pentachlorobiphenyl co-treated with 2,2',3',4,4',5-hexachlorobiphenyl co-treated with 2,4,5,2',4',5'-hexachlorobiphenyl co-treated with PCB 180] results in decreased expression of FAM13C mRNA (PMID 25510870)
- [2,4,4'-trichlorobiphenyl co-treated with 2,5,2',5'-tetrachlorobiphenyl co-treated with 2,4,5,2',5'-pentachlorobiphenyl co-treated with 2,2',3',4,4',5-hexachlorobiphenyl co-treated with 2,4,5,2',4',5'-hexachlorobiphenyl co-treated with PCB 180] results in decreased expression of FAM217B mRNA (PMID 25510870)
- [2,4,4'-trichlorobiphenyl co-treated with 2,5,2',5'-tetrachlorobiphenyl co-treated with 2,4,5,2',5'-pentachlorobiphenyl co-treated with 2,2',3',4,4',5-hexachlorobiphenyl co-treated with 2,4,5,2',4',5'-hexachlorobiphenyl co-treated with PCB 180] results in decreased expression of FAM43B mRNA (PMID 25510870)
- [2,4,4'-trichlorobiphenyl co-treated with 2,5,2',5'-tetrachlorobiphenyl co-treated with 2,4,5,2',5'-pentachlorobiphenyl co-treated with 2,2',3',4,4',5-hexachlorobiphenyl co-treated with 2,4,5,2',4',5'-hexachlorobiphenyl co-treated with PCB 180] results in increased expression of FAM53B mRNA (PMID 25510870)
- [2,4,4'-trichlorobiphenyl co-treated with 2,5,2',5'-tetrachlorobiphenyl co-treated with 2,4,5,2',5'-pentachlorobiphenyl co-treated with 2,2',3',4,4',5-hexachlorobiphenyl co-treated with 2,4,5,2',4',5'-hexachlorobiphenyl co-treated with PCB 180] results in increased expression of FANCA mRNA (PMID 25510870)
- [2,4,4'-trichlorobiphenyl co-treated with 2,5,2',5'-tetrachlorobiphenyl co-treated with 2,4,5,2',5'-pentachlorobiphenyl co-treated with 2,2',3',4,4',5-hexachlorobiphenyl co-treated with 2,4,5,2',4',5'-hexachlorobiphenyl co-treated with PCB 180] results in increased expression of FANCD2 mRNA (PMID 25510870)
- [2,4,4'-trichlorobiphenyl co-treated with 2,5,2',5'-tetrachlorobiphenyl co-treated with 2,4,5,2',5'-pentachlorobiphenyl co-treated with 2,2',3',4,4',5-hexachlorobiphenyl co-treated with 2,4,5,2',4',5'-hexachlorobiphenyl co-treated with PCB 180] results in increased expression of FANCI mRNA (PMID 25510870)
- [2,4,4'-trichlorobiphenyl co-treated with 2,5,2',5'-tetrachlorobiphenyl co-treated with 2,4,5,2',5'-pentachlorobiphenyl co-treated with 2,2',3',4,4',5-hexachlorobiphenyl co-treated with 2,4,5,2',4',5'-hexachlorobiphenyl co-treated with PCB 180] results in increased expression of FARSA mRNA (PMID 25510870)
- [2,4,4'-trichlorobiphenyl co-treated with 2,5,2',5'-tetrachlorobiphenyl co-treated with 2,4,5,2',5'-pentachlorobiphenyl co-treated with 2,2',3',4,4',5-hexachlorobiphenyl co-treated with 2,4,5,2',4',5'-hexachlorobiphenyl co-treated with PCB 180] results in increased expression of FASTKD2 mRNA (PMID 25510870)
- [2,4,4'-trichlorobiphenyl co-treated with 2,5,2',5'-tetrachlorobiphenyl co-treated with 2,4,5,2',5'-pentachlorobiphenyl co-treated with 2,2',3',4,4',5-hexachlorobiphenyl co-treated with 2,4,5,2',4',5'-hexachlorobiphenyl co-treated with PCB 180] results in decreased expression of FAT2 mRNA (PMID 25510870)
- [2,4,4'-trichlorobiphenyl co-treated with 2,5,2',5'-tetrachlorobiphenyl co-treated with 2,4,5,2',5'-pentachlorobiphenyl co-treated with 2,2',3',4,4',5-hexachlorobiphenyl co-treated with 2,4,5,2',4',5'-hexachlorobiphenyl co-treated with PCB 180] results in increased expression of FAT3 mRNA (PMID 25510870)
- [2,4,4'-trichlorobiphenyl co-treated with 2,5,2',5'-tetrachlorobiphenyl co-treated with 2,4,5,2',5'-pentachlorobiphenyl co-treated with 2,2',3',4,4',5-hexachlorobiphenyl co-treated with 2,4,5,2',4',5'-hexachlorobiphenyl co-treated with PCB 180] results in increased expression of FBXO5 mRNA (PMID 25510870)
- [2,4,4'-trichlorobiphenyl co-treated with 2,5,2',5'-tetrachlorobiphenyl co-treated with 2,4,5,2',5'-pentachlorobiphenyl co-treated with 2,2',3',4,4',5-hexachlorobiphenyl co-treated with 2,4,5,2',4',5'-hexachlorobiphenyl co-treated with PCB 180] results in increased expression of FCGR1 mRNA (PMID 25510870)
- [2,4,4'-trichlorobiphenyl co-treated with 2,5,2',5'-tetrachlorobiphenyl co-treated with 2,4,5,2',5'-pentachlorobiphenyl co-treated with 2,2',3',4,4',5-hexachlorobiphenyl co-treated with 2,4,5,2',4',5'-hexachlorobiphenyl co-treated with PCB 180] results in increased expression of FCRL5 mRNA (PMID 25510870)
- [2,4,4'-trichlorobiphenyl co-treated with 2,5,2',5'-tetrachlorobiphenyl co-treated with 2,4,5,2',5'-pentachlorobiphenyl co-treated with 2,2',3',4,4',5-hexachlorobiphenyl co-treated with 2,4,5,2',4',5'-hexachlorobiphenyl co-treated with PCB 180] results in decreased expression of FER1L4 mRNA (PMID 25510870)
- [2,4,4'-trichlorobiphenyl co-treated with 2,5,2',5'-tetrachlorobiphenyl co-treated with 2,4,5,2',5'-pentachlorobiphenyl co-treated with 2,2',3',4,4',5-hexachlorobiphenyl co-treated with 2,4,5,2',4',5'-hexachlorobiphenyl co-treated with PCB 180] results in increased expression of FGD1 mRNA (PMID 25510870)
- [2,4,4'-trichlorobiphenyl co-treated with 2,5,2',5'-tetrachlorobiphenyl co-treated with 2,4,5,2',5'-pentachlorobiphenyl co-treated with 2,2',3',4,4',5-hexachlorobiphenyl co-treated with 2,4,5,2',4',5'-hexachlorobiphenyl co-treated with PCB 180] results in decreased expression of FGD4 mRNA (PMID 25510870)
- [2,4,4'-trichlorobiphenyl co-treated with 2,5,2',5'-tetrachlorobiphenyl co-treated with 2,4,5,2',5'-pentachlorobiphenyl co-treated with 2,2',3',4,4',5-hexachlorobiphenyl co-treated with 2,4,5,2',4',5'-hexachlorobiphenyl co-treated with PCB 180] results in decreased expression of FGF1 mRNA (PMID 25510870)
- [2,4,4'-trichlorobiphenyl co-treated with 2,5,2',5'-tetrachlorobiphenyl co-treated with 2,4,5,2',5'-pentachlorobiphenyl co-treated with 2,2',3',4,4',5-hexachlorobiphenyl co-treated with 2,4,5,2',4',5'-hexachlorobiphenyl co-treated with PCB 180] results in decreased expression of FGF12 mRNA (PMID 25510870)
